PRNP
Organism: Homo sapiens
Protein name: Alternative prion protein

Ligands in cell-cell communication lists:
1. ADRB2 (Beta-2 adrenergic receptor): listed by Cellinker (via LIANA)
2. CADM3 (Cell adhesion molecule 3): listed by NicheNet v1; predicted
3. CCR1 (C-C chemokine receptor type 1): listed by Cellinker (via LIANA)
4. CLSTN1 (Calsyntenin-1): listed by NicheNet v1; predicted
5. F2RL1 (Proteinase-activated receptor 2): listed by Cellinker (via LIANA)
6. FGF13 (Fibroblast growth factor 13): listed by NicheNet v1; predicted
7. FZD7 (Frizzled-7): listed by Cellinker (via LIANA)
8. L1CAM (Neural cell adhesion molecule L1): listed by NicheNet v1; predicted
9. MAPT (Microtubule-associated protein tau): listed by NicheNet v1; predicted
10. NECTIN1 (Nectin-1): listed by NicheNet v1; predicted
11. PTAFR (Platelet-activating factor receptor): listed by Cellinker (via LIANA)
12. TSLP (Thymic stromal lymphopoietin): listed by NicheNet v1; predicted